PPFIBP1: pathway-derived functional interactions
Reactome functional interaction network. Organism: Homo sapiens.

PPFIBP1 is functionally linked, without direction, to [same complex, shared input] PTPRD, PTPRF, PTPRS.